EC 4.1.1.103: gamma-resorcylate decarboxylase (BRENDA)
KEGG pathways: Aminobenzoate degradation; Benzoate degradation; Microbial metabolism in diverse environments
BRENDA pathways: phenol degradation
MetaCyc pathways: gamma-resorcylate degradation I; gamma-resorcylate degradation II

Protein:
- Rhodococcus jostii, Pandoraea sp., Pandoraea sp. 12B-2, Agrobacterium tumefaciens, Agrobacterium tumefaciens IAM12048 [Kasai 2015, Matsui 2006, Yoshida 2004a]
- Bpro_2061 (Q12BV1); Polaromonas sp. JS666 [Sheng 2018]
- graF (Q60GU1); Rhizobium sp. [Yoshida 2006, Yoshida 2004b, Goto 2006]
- rdc (Q60FX6); Agrobacterium tumefaciens, Agrobacterium tumefaciens WU-0108 [Ishii 2004, Sato 2015]

Natural substrates and products:
- 1,3-dihydroxybenzene + CO2 <=> 2,6-dihydroxybenzoate; Agrobacterium tumefaciens, Agrobacterium tumefaciens WU-0108 [Ishii 2004]
- 2,3-Dihydroxybenzoate <=> Catechol + CO2; Agrobacterium tumefaciens, Agrobacterium tumefaciens WU-0108 [Ishii 2004]
- 2,6-dihydroxybenzoate -> 1,3-dihydroxybenzene + CO2; Rhodococcus jostii [Kasai 2015]
- 2,6-dihydroxybenzoate <=> 1,3-dihydroxybenzene + CO2; Agrobacterium tumefaciens, Agrobacterium tumefaciens WU-0108 [Ishii 2004]
- catechol + CO2 <=> 2,3-dihydroxybenzoate; Agrobacterium tumefaciens [Ishii 2004]

Substrates and products:
- in the proposed reaction mechanism, gamma-resorcylate binds 2,6-dihydroxybenzoate by direct coordination of the active site manganese ion to the carboxylate anion of the substrate and one of the adjacent phenolic oxygens. The enzyme subsequently catalyzes the transfer of a proton to C1 of gamma-resorcylate prior to the actual decarboxylation step; Polaromonas sp. JS666 [Sheng 2018]
- no substrates: 2,4-dihydroxybenzoate, 2,5-dihydroxybenzoate, 3,4-dihydroxybenzoate, 3,5-dihydroxybenzoate, 2-hydroxybenzoate, or 3-hydroxybenzoate; Rhizobium sp. [Yoshida 2004b]
- no substrates: 2,4-dihydroxybenzoate, 4-hydroxybenzoate, 3-hydroxybenzoate, 2-hydroxybenzoate, 4-methoxybenzoate, 4-aminobenzoate, 2,4,6-trihydroxybenzoate and 3,4,5-trihydroxybenzoate, benzoate and terephthalate; Agrobacterium tumefaciens, Agrobacterium tumefaciens IAM12048 [Yoshida 2004a]
- the enzyme introduces a carboxyl group preferentially at the 2 position of the 1,3-dihydroxybenzene moiety, with the exception of catechol, where position 3 is carboxylated. With the exception of catechol, compounds having the 1,2-dihydroxybenzene moiety in the structures such as 4-methylcatechol, butein, quercetin, fisetin, 3',4',5,7-tetrahydroxyflavone, 7,8-dihydroxyflavone and catechin give no reaction products; Agrobacterium tumefaciens, Agrobacterium tumefaciens WU-0108 [Sato 2015]
- 1,2-dihydroxybenzene + CO2 <=> 2,3-dihydroxybenzoate (product: enzyme catalyzes the regioselective carboxylation); Pandoraea sp., Pandoraea sp. 12B-2 [Matsui 2006]
- 1,3-dihydroxybenzene + CO2 -> 2,6-dihydroxybenzoate; Agrobacterium tumefaciens, Agrobacterium tumefaciens WU-0108 [Ishii 2004]
- 1,3-dihydroxybenzene + CO2 <=> 2,6-dihydroxybenzoate; Rhizobium sp. [Yoshida 2004b]
- 1,3-dihydroxybenzene + CO2 <=> 2,6-dihydroxybenzoate (product: in the presence of KHCO3, the enzyme catalyzes the regioselective carboxylation of 1,3-dihydroxybenzene into 2,6-dihydroxybenzoate at a molar conversion ratio of 30%); Agrobacterium tumefaciens, Agrobacterium tumefaciens IAM12048 [Yoshida 2004a]
- 1,3-dihydroxybenzene + CO2 <=> 2,6-dihydroxybenzoate (product: reaction is reversible. In the presence of 0.1 M KHCO3, 0.5 mM 2,6-dihydroxybenzoate is formed from 12.5 mM 1,3-dihydroxybenzene. With 3 M KHCO3, the molar conversion ratio of 1,3-dihydroxybenzene reaches its highest value (48%)); Pandoraea sp., Pandoraea sp. 12B-2 [Matsui 2006]
- 2,3-Dihydroxybenzoate -> Catechol + CO2; Polaromonas sp. JS666 [Sheng 2018]
- 2,3-dihydroxybenzoate <=> 1,2-dihydroxybenzene + CO2 (146% of the activity with 2,6-dihydroxybenzoate); Agrobacterium tumefaciens, Agrobacterium tumefaciens IAM12048 [Yoshida 2004a]
- 2,4,6-trihydroxybenzoate -> benzene-1,3,5-triol + CO2; Polaromonas sp. JS666 [Sheng 2018]
- 2,6-dihydroxy-4-methylbenzoate -> resveratrol + CO2; Polaromonas sp. JS666 [Sheng 2018]
- 2,6-dihydroxybenzoate -> 1,3-dihydroxybenzene + CO2; Agrobacterium tumefaciens, Agrobacterium tumefaciens WU-0108, Polaromonas sp. JS666 [Ishii 2004, Sheng 2018]
- 2,6-dihydroxybenzoate <=> 1,3-dihydroxybenzene + CO2; Pandoraea sp., Pandoraea sp. 12B-2, Agrobacterium tumefaciens, Agrobacterium tumefaciens IAM12048, Rhizobium sp. [Matsui 2006, Yoshida 2004a, Yoshida 2004b]
- 5-methylresorcinol + CO2 -> 2,6-dihydroxy-4-methylbenzoate; Agrobacterium tumefaciens, Agrobacterium tumefaciens WU-0108 [Sato 2015]
- catechol + CO2 -> 2,3-dihydroxybenzoate; Agrobacterium tumefaciens, Agrobacterium tumefaciens WU-0108 [Sato 2015]
- gnetol + CO2 -> 2,6-dihydroxy-4-[(E)-2-(2,6-dihydroxyphenyl)ethenyl]benzoic acid; Agrobacterium tumefaciens, Agrobacterium tumefaciens WU-0108 [Sato 2015]
- Phenol + CO2 <=> 4-Hydroxybenzoate (product: enzyme catalyzes the regioselective carboxylation); Pandoraea sp., Pandoraea sp. 12B-2 [Matsui 2006]
- piceatannol + CO2 -> ?; Agrobacterium tumefaciens, Agrobacterium tumefaciens WU-0108 [Sato 2015]
- resorcinol + CO2 -> 2,6-dihydroxybenzoate; Agrobacterium tumefaciens [Sato 2015]
- resveratrol + CO2 -> 2,6-dihydroxy-4-[(E)-2-(4-hydroxyphenyl)ethenyl]benzoate; Agrobacterium tumefaciens [Sato 2015]

Cofactors:
- no cofactor required; Agrobacterium tumefaciens, Rhizobium sp. [Yoshida 2004a, Yoshida 2004b]

Metals and ions:
- Mg2+ (1 mM, 132% of initial activity for decarboxylation reaction, 106% of initial activity for carboxylation reaction); Agrobacterium tumefaciens [Ishii 2004]
- Mn2+ (presence of Mn2+ in the active site, data from crystal structure); Polaromonas sp. JS666 [Sheng 2018]
- Zn2+ the native enzyme possesses one Zn2+ ion liganded by Glu8, His10, His164, Asp287, and a water molecule at the active site center; Rhizobium sp. [Goto 2006]

Activators (+):
- no activation by pyridoxal 5'-phosphate or thiamin diphosphate; Agrobacterium tumefaciens [Yoshida 2004a]

Inhibitors (-):
- not inhibitory: FeCl3, FeSO4, CoCl2, MgSO4, MnCl2, NiCl2, CaCl2, ZnSO4, EDTA, Tiron, 2,2?-bipyridyl, o-phenanthroline, 8-hydroxyquinoline, phenylhydrazine, hydroxylamine, iodoacetate, N-ethylmaleimide or NaBH4; Agrobacterium tumefaciens [Yoshida 2004a]
- not inhibitory: presence of oxygen; Agrobacterium tumefaciens [Ishii 2004]
- 2-nitroresorcinol; Polaromonas sp. JS666 [Sheng 2018]
- Ag+ (1 mM, 0% of initial activity for decarboxylation reaction, 12% of initial activity for carboxylation reaction); Agrobacterium tumefaciens [Ishii 2004]
- Ag+ (1 mM, 100% loss of activity); Agrobacterium tumefaciens [Yoshida 2004a]
- Cu2+ (1 mM, 26% loss of activity); Agrobacterium tumefaciens [Yoshida 2004a]
- diethyl dicarbonate (1 mM, 66% of initial activity for decarboxylation reaction, 62% of initial activity for carboxylation reaction); Agrobacterium tumefaciens [Ishii 2004]
- Hg2+ (1 mM, 21% of initial activity for decarboxylation reaction, 94% of initial activity for carboxylation reaction); Agrobacterium tumefaciens [Ishii 2004]
- Hg2+ (1 mM, 47% loss of activity); Agrobacterium tumefaciens [Yoshida 2004a]
- p-chloromercuribenzoate (1 mM, 20% loss of activity); Agrobacterium tumefaciens [Yoshida 2004a]

KM:
- 0.032 mM for 2,6-dihydroxybenzoate (pH 7.0, 30°C); Polaromonas sp. JS666 [Sheng 2018]
- 0.048 mM for 2,4,6-Trihydroxybenzoate (pH 7.0, 30°C); Polaromonas sp. JS666 [Sheng 2018]
- 0.079 mM for 2,6-dihydroxy-4-methylbenzoate (pH 7.0, 30°C); Polaromonas sp. JS666 [Sheng 2018]
- 0.08 mM for 2,6-dihydroxybenzoate (pH 7.0, 30°C); Agrobacterium tumefaciens [Yoshida 2004a]
- 0.111 mM for 2,3-Dihydroxybenzoate (pH 7.0, 30°C); Polaromonas sp. JS666 [Sheng 2018]
- 0.12 mM for 2,3-Dihydroxybenzoate (pH 7.0, 30°C); Agrobacterium tumefaciens [Yoshida 2004a]
- 19.4 mM for catechol (30°C, pH not specified in the publication); Agrobacterium tumefaciens [Sato 2015]
- 2.67 mM for gnetol (30°C, pH not specified in the publication); Agrobacterium tumefaciens [Sato 2015]
- 23.1 mM for resorcinol (30°C, pH not specified in the publication); Agrobacterium tumefaciens [Sato 2015]
- 25.9 mM for 1,3-dihydroxybenzene (pH 7.0, 30°C); Agrobacterium tumefaciens [Yoshida 2004a]
- 32.79 mM for 5-methylresorcinol (30°C, pH not specified in the publication); Agrobacterium tumefaciens [Sato 2015]
- 4.46 mM for resveratrol (30°C, pH not specified in the publication); Agrobacterium tumefaciens [Sato 2015]
- 7.1 mM for 2,6-dihydroxybenzoate (pH 7.0, 40°C); Agrobacterium tumefaciens [Ishii 2004]

kcat:
- 0.141 s-1 for catechol (30°C, pH not specified in the publication); Agrobacterium tumefaciens [Sato 2015]
- 0.18 s-1 for 2,4,6-Trihydroxybenzoate (pH 7.0, 30°C); Polaromonas sp. JS666 [Sheng 2018]
- 0.331 s-1 for gnetol (30°C, pH not specified in the publication); Agrobacterium tumefaciens [Sato 2015]
- 0.38 s-1 for 2,6-dihydroxy-4-methylbenzoate (pH 7.0, 30°C); Polaromonas sp. JS666 [Sheng 2018]
- 0.44 s-1 for 2,6-dihydroxybenzoate (pH 7.0, 30°C); Polaromonas sp. JS666 [Sheng 2018]
- 0.47 s-1 for 2,3-Dihydroxybenzoate (pH 7.0, 30°C); Polaromonas sp. JS666 [Sheng 2018]
- 0.571 s-1 for resorcinol (30°C, pH not specified in the publication); Agrobacterium tumefaciens [Sato 2015]
- 0.722 s-1 for resveratrol (30°C, pH not specified in the publication); Agrobacterium tumefaciens [Sato 2015]
- 20 s-1 for 2,6-dihydroxybenzoate (pH 7.0, 40°C); Agrobacterium tumefaciens [Ishii 2004]
- 4.98 s-1 for 5-methylresorcinol (30°C, pH not specified in the publication); Agrobacterium tumefaciens [Sato 2015]

kcat/KM:
- 0.0073 mM-1 s-1 for catechol (30°C, pH not specified in the publication); Agrobacterium tumefaciens [Sato 2015]
- 0.0247 mM-1 s-1 for resorcinol (30°C, pH not specified in the publication); Agrobacterium tumefaciens [Sato 2015]
- 0.098 mM-1 s-1 for 1,3-dihydroxybenzene (pH 7, 30°C); Rhizobium sp. [Yoshida 2004b]
- 0.124 mM-1 s-1 for gnetol (30°C, pH not specified in the publication); Agrobacterium tumefaciens [Sato 2015]
- 0.152 mM-1 s-1 for 5-methylresorcinol (30°C, pH not specified in the publication); Agrobacterium tumefaciens [Sato 2015]
- 0.162 mM-1 s-1 for resveratrol (30°C, pH not specified in the publication); Agrobacterium tumefaciens [Sato 2015]
- 13 mM-1 s-1 for 2,6-dihydroxybenzoate (pH 7.0, 30°C); Polaromonas sp. JS666 [Sheng 2018]
- 13.4 mM-1 s-1 for 2,6-dihydroxybenzoate (pH 7, 30°C); Rhizobium sp. [Yoshida 2004b]
- 3.8 mM-1 s-1 for 2,4,6-Trihydroxybenzoate (pH 7.0, 30°C); Polaromonas sp. JS666 [Sheng 2018]
- 4.2 mM-1 s-1 for 2,3-Dihydroxybenzoate (pH 7.0, 30°C); Polaromonas sp. JS666 [Sheng 2018]
- 4.8 mM-1 s-1 for 2,6-dihydroxy-4-methylbenzoate (pH 7.0, 30°C); Polaromonas sp. JS666 [Sheng 2018]

Specific activity:
- 1.57 µmol/min/mg (carboxylation reaction, pH 7.0, 40°C); Agrobacterium tumefaciens [Ishii 2004]

Function:
- physiological function (expression of the tsdA gene confers gamma-resorcylate decarboxylase activity on Escherichia coli. Transcription of the tsdBADC and tsdTX operons required for gamma-resorcylate catabolism is induced during growth on gamma-resorcylate. Inactivation of tsdR derepresses transcription of the tsdBADC and tsdTX operons in the absence of gamma-resorcylate); Rhodococcus jostii [Kasai 2015]

Expression:
- up-regulated (the enzyme is induced specifically by the addition of gamma-resorcylate to the medium); Rhizobium sp. [Yoshida 2004b]
- up-regulated (the maximum relative mRNA expression level of graF is detected after one h of cultivation when gamma-resorcylate is used as the sole carbon source. The graDAFCBE genes are transcribed as a single mRNA and the transcription of the gene cluster is induced by gamma-resorcylate); Rhizobium sp. [Yoshida 2006]

Subunits:
- tetramer (4 * 37500, SDS-PAGE); Rhizobium sp. [Yoshida 2004b]
- tetramer (4 * 38000, SDS-PAGE); Agrobacterium tumefaciens [Yoshida 2004a, Ishii 2004]

Molecular weight:
- 130000 Da (gel filtration); Agrobacterium tumefaciens [Ishii 2004]
- 138000 Da (gel filtration); Agrobacterium tumefaciens [Yoshida 2004a]
- 151000 Da (gel filtration); Rhizobium sp. [Yoshida 2004b]
- 37500 Da (4 * 37500, SDS-PAGE); Rhizobium sp. [Yoshida 2004b]
- 38000 Da (4 * 38000, SDS-PAGE); Agrobacterium tumefaciens [Yoshida 2004a, Ishii 2004]

pH optimum:
- 7; Agrobacterium tumefaciens [Ishii 2004]
- 8.5; Agrobacterium tumefaciens [Yoshida 2004a]

pH range:
- 5-10 (more than 80% of maximum activtiy within); Agrobacterium tumefaciens [Yoshida 2004a]

Temperature optimum:
- 60 °C; Agrobacterium tumefaciens [Yoshida 2004a, Ishii 2004]

Thermal stability:
- 40 °C (stable up to); Agrobacterium tumefaciens [Ishii 2004]
- 50 °C (30 min, 60% residual activity); Agrobacterium tumefaciens [Ishii 2004]
- 50 °C (half-life 122 min); Rhizobium sp. [Yoshida 2004b]
- 60 °C (30 min, 18% loss of activity); Agrobacterium tumefaciens [Yoshida 2004a]
- 70 °C (30 min, complete loss of activity); Agrobacterium tumefaciens [Yoshida 2004a]

Storage:
- 4C, potassium phosphate buffer pH 7.0 containing 1 mM dithiothreitol, stable for 7 days; Agrobacterium tumefaciens [Yoshida 2004a]

Crystal structure:
- incomplex with inhibitor 2-nitroresorcinol. 2-NR is directly ligated to a Mn2+ bound in the active site, and the nitro substituent of the inhibitor is tilted significantly from the plane of the phenyl ring; Polaromonas sp. JS666 [Sheng 2018]
- structures of native form, the complex with the true substrate (2,6-dihydroxybenzoate), and the complex with 2,3-dihydroxybenzaldehyde at 1.7-, 1.9-, and 1.7-A resolution, respectively. The enzyme exists as a tetramer, and the subunit consists of one (alphabeta)8 triose-phosphate isomerase-barrel domain with three functional linkers and one C-terminal tail. The native enzyme possesses one Zn2+ ion liganded by Glu8, His10, His164, Asp287, and a water molecule at the active site center. The substrate carboxylate takes the place of the water molecule and is coordinated to the Zn2+ ion. The 2-hydroxy group of the substrate is hydrogen-bonded to Asp287, which forms a triad together with His218 and Glu22; Rhizobium sp. [Goto 2006]

Application:
- synthesis (enzyme catalyzes the regioselective carboxylation of phenol, 1,2-dihydroxybenzene and 1,3-dihydroxybenzen to 4-hydroxybenzoate, 2,3-dihydroxybenzoate, and 2,6-dihydroxybenzoate, respectively. When the efficient production of 2,6-dihydroxybenzoate is optimized using whole cells of Pandoraea sp. 12B-2, the productivity of 2,6-dihydroxybenzoate tops out at 1.43 M. No formation of any other products is observed after the carboxylation reaction); Pandoraea sp. [Matsui 2006]

Names used:
- graF; Rhizobium sp. [Yoshida 2006]
- Rdc; Agrobacterium tumefaciens [Ishii 2004, Sato 2015]
- TsdA; Rhodococcus jostii [Kasai 2015]

References:
[Yoshida 2006] Yoshida, M.; Oikawa, T.; Obata, H.; Abe, K.; Mihara, H.; Esaki, N. Biochemical and genetic analysis of the gamma-resorcylate (2,6-dihydroxybenzoate), aatabolic pathway in Rhizobium sp. strain MTP-10005: Identification and functional analysis of its gene cluster (2006), J. Bacteriol., 189, 1573-1581.
[Kasai 2015] Kasai, D.; Araki, N.; Motoi, K.; Yoshikawa, S.; Iino, T.; Imai, S.; Masai, E.; Fukuda, M. gamma-Resorcylate catabolic-pathway genes in the soil actinomycete Rhodococcus jostii RHA1 (2015), Appl. Environ. Microbiol., 81, 7656-7665.
[Matsui 2006] Matsui, T.; Yoshida, T.; Yoshimura, T.; Nagasawa, T. Regioselective carboxylation of 1,3-dihydroxybenzene by 2,6-dihydroxybenzoate decarboxylase of Pandoraea sp. 12B-2 (2006), Appl. Microbiol. Biotechnol., 73, 95-102.
[Yoshida 2004a] Yoshida, T.; Hayakawa, Y.; Matsui, T.; Nagasawa, T. Purification and characterization of 2,6-dihydroxybenzoate decarboxylase reversibly catalyzing nonoxidative decarboxylation (2004), Arch. Microbiol., 181, 391-397.
[Ishii 2004] Ishii, Y.; Narimatsu, Y.; Iwasaki, Y.; Arai, N.; Kino, K.; Kirimura, K. Reversible and nonoxidative gamma-resorcylic acid decarboxylase: Characterization and gene cloning of a novel enzyme catalyzing carboxylation of resorcinol, 1,3-dihydroxybenzene, from Rhizobium radiobacter (2004), Biochem. Biophys. Res. Commun., 324, 611-620.
[Yoshida 2004b] Yoshida, M.; Fukuhara, N.; Oikawa, T. Thermophilic, reversible gamma-resorcylate decarboxylase from Rhizobium sp. strain MTP-10005: purification, molecular characterization, and expression (2004), J. Bacteriol., 186, 6855-6863.
[Goto 2006] Goto, M.; Hayashi, H.; Miyahara, I.; Hirotsu, K.; Yoshida, M.; Oikawa, T. Crystal structures of nonoxidative zinc-dependent 2,6-dihydroxybenzoate (gamma-resorcylate) decarboxylase from Rhizobium sp. strain MTP-10005 (2006), J. Biol. Chem., 281, 34365-34373.
[Sheng 2018] Sheng, X.; Patskovsky, Y.; Vladimirova, A.; Bonanno, J.B.; Almo, S.C.; Himo, F.; Raushel, F.M. Mechanism and structure of gamma-resorcylate decarboxylase (2018), Biochemistry, 57, 3167-3175 .
[Sato 2015] Sato, M.; Sakurai, N.; Suzuki, H.; Shibata, D.; Kino, K. Enzymatic carboxylation of hydroxystilbenes by the gamma-resorcylic acid decarboxylase from Rhizobium radiobacter WU-0108 under reverse reaction conditions (2015), J. Mol. Catal. B, 122, 348-352 .